Ligand: zolpidem
Type: synthetic organic, approved drug

Targets:
1. GABAA receptor α1 subunit [GABRA1] (allosteric modulator, positive, selective; pKi 7.4-7.7; human; At very low concentrations, zolpidem seems to be selective, overall it is partially selective; PMID 8719414, 8813598, 30275042)
2. GABAA receptor α2 subunit [GABRA2] (allosteric modulator, positive; pKi 6.1; human; PMID 8391122)
3. GABAA receptor α3 subunit [GABRA3] (allosteric modulator, positive; pKi 5.7; human; PMID 8391122)